Category: Immediate hypersensitivity
Organism: Homo sapiens
Source: DisGeNet, disease

Members (8):
- FCER2, IL10, IL13, IL18, IL33, IL4, MS4A2, PLA2G7